MNXR184954: reaction in the MetaNetX namespace

Reaction: 2 superoxide (MNXM1107906) + Alcohols (MNXM491162) = RH (MNXM730255) + 2 O2 (MNXM735438) + H2O (WATER)
Not balanced or not checked.

The same reaction in each source database:
- ModelSEED rxn43084: H2O + 2 O2 + RH = 2 H+ + 2 O2- + Alcohols
